A biosynthetic gene cluster
Organism: Streptomyces sp. CS147 (NCBI taxon 2162715)
Biosynthetic class: NRPS, Type I; PKS
Locus: KZ819182.1, positions 4724124-4779057. Evidence linking the locus to the compound: Knock-out studies
Annotation: completeness unknown, quality questionable, entry retired (Duplicate of BGC0002100).

References: PMID 34669429, doi:10.1128/AEM.01839-21

This cluster makes colibromycin A, colibromycin B, colibromycin C (MIBiG BGC0002590).

Compounds
- colibromycin A
- colibromycin B
- colibromycin C

See also: BGC0002100